Organism: Homo sapiens

Regulation collected from pathway and interaction resources:
- ATM (Serine-protein kinase ATM) activates [this gene product] [SPIKE; PMID 15456891, 18848520]
- ATR (Serine/threonine-protein kinase ATR) activates [this gene product] [SPIKE; PMID 15456891]
- FOXP3 (Forkhead box protein P3) regulates transcription of [this gene product] [HTRIdb; PMID 20554955]
- Binding partners, no direction known: PIAS1 [HPRD, Lit-BM-17; PMID 15572677]; TP53BP1 [HPRD, SPIKE; PMID 12446782, 18848520]

Intercellular roles and location: intracellular

Target: DCLRE1A
Identifier: Q6PJP8
Protein name: DNA cross-link repair 1A protein